Organisms with evidence: Mycosarcoma maydis
Source: MetaCyc
The source copy stores no step order; order and directions below are inferred from shared metabolites.

Reactions in order:
1. N5-hydroxy-L-ornithine + acetyl-CoA => N5-acetyl-N5-hydroxy-L-ornithine + coenzyme A (EC 2.3.1.-)
   enzyme: N-hydroxyornithine acetyltransferase, encoded by pvdYII (Q2MJC4)
   enzyme: N-hydroxyornithine: acetyl CoA N-transacetylase, gene not recorded; inhibited by mercuric acetate
2. 3 N5-acetyl-N5-hydroxy-L-ornithine + 3 glycine + Fe3+ + 3 ATP => ferrichrome + 3 AMP + 3 diphosphate + 3 H2O + 6 H+ (EC 6.3.2.-)
   enzyme: ferrichrome synthetase [Ustilago maydis], encoded by Sid2 (UMAG_10189)
   enzyme: ferrichrome synthetase, gene not recorded (protein AHO unit 1 + AHO unit 2 + AHO unit 3 + Gly unit 1 + Gly unit 2 + Gly unit 3); activated by Mg2+, Mn2+; inhibited by p-chloromercuribenzoate, N-ethylmaleimide

Genes (2): pvdYII, Sid2

Pathway name: ferrichrome biosynthesis

Identifier: PWY-7577
Pathway class: Siderophore and Metallophore Biosynthesis
Expected taxonomic range: Fungi
